MNXR174559: Mg2+-ATPase

Reaction: H(+) [side 1] + ADP [side 1] + 1,2-di-(9Z-octadecenoyl)-sn-glycero-3-phosphate [side 2] + phosphate [side 1] = ATP [side 1] + 1,2-di-(9Z-octadecenoyl)-sn-glycero-3-phosphate [side 1] + H2O [side 1]
Mass and charge balanced. Transport between compartments.
EC numbers: 3.6.3.1 (Transferred entry: 7.6.2.1)

The same reaction in each source database:
- ModelSEED rxn18232 (Mg2+-ATPase; 3.6.3.1-RXN.ce.metaexp.CPD-8268_CPD-8268; ATP phosphohydrolase (phospholipid-flipping); aminophospholipid-transporting ATPase; flippase; phospholipid-translocating ATPase): H2O [inside] + ATP [inside] + 1,2-(9Z-octadecenoyl)-sn-glycero-3-phosphate [inside] = ADP [inside] + Phosphate [inside] + H+ [inside] + 1,2-(9Z-octadecenoyl)-sn-glycero-3-phosphate [outside]
